RNH1 inhibits the tRNA ribonuclease activity of ANG in the cytoplasm in absence of stress (Human).
Organism: Homo sapiens
Type: Gene Ontology causal activity model

Activities in causal order:
1. receptor ligand activity, enabled by ANG [direct assay: PMID 29100074]
   input: PLXNB2 [PMID 29100074]
   occurs in: extracellular region [PMID 29748193]
   part of: signal transduction [PMID 29100074]
   directly positively regulates (+) step 2 (PLXNB2 signaling receptor activity) [direct assay: PMID 29100074]

2. signaling receptor activity, enabled by PLXNB2 [direct assay: PMID 29100074]
   occurs in: plasma membrane [PMID 12533544]
   part of: receptor-mediated endocytosis [PMID 29100074]
   is causally upstream of, positive effect (+) step 3 (RNH1 ribonuclease inhibitor activity) [direct assay: PMID 29100074]

3. ribonuclease inhibitor activity, enabled by RNH1 [direct assay: PMID 23843625]
   input: ANG [PMID 23843625]
   occurs in: cytoplasm [PMID 23843625]
   part of: tRNA stabilization [PMID 23843625]
   directly negatively regulates (-) step 4 (ANG tRNA-specific ribonuclease activity) [direct assay: PMID 23843625]

4. tRNA-specific ribonuclease activity, enabled by ANG [direct assay: PMID 38718836]
   occurs in: cytoplasm [PMID 23843625]
   part of: negative regulation of translation in response to stress [PMID 38718836]
   directly negatively regulates (-) step 5 (cytosolic large ribosomal subunit structural constituent of ribosome) [direct assay: PMID 38718836]

5. structural constituent of ribosome, enabled by cytosolic large ribosomal subunit [direct assay: PMID 38718836]
   occurs in: cytosol [PMID 38718836]
   part of: cytoplasmic translation [PMID 38718836]

Gene products: ANG, PLXNB2, RNH1